Organism: Mus musculus

Receptors in cell-cell communication lists:
- Tnfrsf25: listed by Baccin 2020, Cain 2020, CellChatDB v2, CellTalkDB, ConnectomeDB2025, LIANA mouse consensus, NicheNet v1, Skelly 2018, Yuzwa 2016; VEGI signalling; secreted signaling; KEGG: mmu04060; inferred from the human pair; Cytokine; membrane ligand; curators' verdict: not expressed; PMID 22017439, 11911831
- TNFRSF6B: listed by Yuzwa 2016

Ligand: Tnfsf15
Protein name: Tumor necrosis factor ligand superfamily member 15